Pseudomonas aeruginosa UCBPP-PA14 (BioModels MODEL2106110001): Folate biosynthesis
Organism: Pseudomonas aeruginosa UCBPP-PA14
15 reactions and 15 genes.

- NADP + Tetrahydrofolate <=> NADPH + H+ + Dihydrofolate in the cytosol. Dihydrofolate reductase (EC 1.5.1.3), encoded by folA [PA14_04580]. Rhea 15009, 15010; KEGG R00939; MetaNetX MNXR1561.
- H2O + GTP => Formate + H+ + 7,8-Dihydroneopterin 3'-triphosphate in the cytosol. GTP cyclohydrolase I (EC 3.5.4.16), encoded by folE1 [PA14_19630] or folE2 [PA14_42850]. Rhea 17473, 17474; KEGG R00424; MetaNetX MNXR2834.
- 7,8-Dihydroneopterin 3'-triphosphate <=> H+ + Triphosphate + 6-Pyruvoyltetrahydropterin in the cytosol. 6-pyruvoyltetrahydropterin synthase (EC 4.2.3.12), encoded by ptpS [PA14_29600]. Rhea 22048, 22049; KEGG R04286; MetaNetX MNXR69826.
- 3 H2O + 7,8-Dihydroneopterin 3'-triphosphate => 3 Phosphate + 3 H+ + Dihydroneopterin in the cytosol. Alkaline phosphatase  Dihydroneopterin (EC 3.1.3.1), encoded by phoA [PA14_21410]. KEGG R04620; MetaNetX MNXR603.
- Dihydroneopterin <=> Glycolaldehyde + 6-hydroxymethyl dihydropterin in the cytosol. DHNPA (EC 4.1.2.25), encoded by folB [PA14_07590]. KEGG R03504; MetaNetX MNXR82283.
- ATP + 6-hydroxymethyl dihydropterin <=> AMP + 2-Amino-4-hydroxy-6-hydroxymethyl-7-8-dihydropteridinediphosphate in the cytosol. 2-amino-4-hydroxy-6-hydroxymethyldihydropteridine diphosphokinase (EC 2.7.6.3), encoded by folk [PA14_07600] or folK [PA14_62570]. KEGG R03503.
- ABEE + 2-Amino-4-hydroxy-6-hydroxymethyl-7-8-dihydropteridinediphosphate => PPi + Dihydropteroate in the cytosol. FOLD3 (EC 2.5.1.15), encoded by folP [PA14_62850]. KEGG R03067; MetaNetX MNXR82870.
- ATP + L-Glutamate + Dihydropteroate => ADP + Phosphate + H+ + Dihydrofolate in the cytosol. Dihydrofolate synthase (EC 6.3.2.12, 6.3.2.17), encoded by folC [PA14_23880]. Rhea 23584, 23585; KEGG R02237; MetaNetX MNXR32670.
- L-Glutamine + Chorismate <=> L-Glutamate + ADC in the cytosol. 4-amino-4-deoxychorismate synthase (EC 2.6.1.85), encoded by pabB [PA14_41820]. Rhea 11672, 11673; KEGG R01716; MetaNetX MNXR30623.
- ATP + L-Glutamate + Tetrahydrofolate <=> ADP + Phosphate + H+ + THF-L-glutamate in the cytosol. Tetrahydrofolate:L-glutamate gamma-ligase (ADP-forming) (EC 6.3.2.17), encoded by folC [PA14_23880]. KEGG R00942. *JAB 05/30/14 - made this reaction reversible
- ADC => Pyruvate + H+ + ABEE in the cytosol. 4-aminobenzoate synthase (EC 4.1.3.38), encoded by pabC [PA14_25710]. Rhea 16201, 16202; KEGG R05553; MetaNetX MNXR467.
- H2O + dUMP => Phosphate + H+ + Deoxyuridine in the cytosol. 5'-nucleotidase (dUMP) (EC 3.1.3.5, 3.1.3.89), encoded by surE [PA14_17450]. Rhea 29355, 29356; KEGG R02102; MetaNetX MNXR3871.
- NADPH + H+ + Dihydrobiopterin <=> NADP + Tetrahydrobiopterin in the cytosol. NADPH:6,7-dihydropteridine oxidoreductase (EC 1.5.1.34), no gene assigned. KEGG R01794.
- O2 + L-Phenylalanine + Tetrahydrobiopterin => L-Tyrosine + 4a-Hydroxytetrahydrobiopterin in the cytosol. phenylalanine 4-monooxygenase (EC 1.14.16.1), encoded by phhA [PA14_52990]. KEGG R07211.
- 4a-Hydroxytetrahydrobiopterin <=> H2O + Dihydrobiopterin in the cytosol. 4a-hydroxytetrahydrobiopterin dehydratase; (EC 4.2.1.96), encoded by phhB [PA14_53000]. KEGG R04734.

Genes: folA, folk, folK, folE1, folE2, folB, phhB, phhA, pabB, ptpS, pabC, folC, phoA, surE, folP